Patritumab and HER3 signaling pathway
Clinical Translation and Validation of a Predictive Biomarker for Patritumab, an Anti-human Epidermal Growth Factor Receptor 3 (HER3) Monoclonal Antibody, in Patients With Advanced Non-small Cell Lung Cancer. Jeanne Mendell, et al. EBioMedicine. 2015 Mar;2(3):264-271. PMC4484825, Fig. 1

Patritumab and HER3 signaling pathway. (A) Binding of the ligand heregulin to HER3 induces a conformational change that allows for receptor dimerization of HER3 with HER family receptors, such as EGFR or HER2. (B) Heterodimerization initiates the transphosphorylation of HER3 at specific tyrosine residues by the kinase of its heterodimeric partner. (C) The phosphorylated tyrosine kinase residues create 6 direct docking sites for PI3K, leading to the activation of other molecules further downstream in the PI3K–Akt pathway. EGFR: epidermal growth factor receptor; HER: human epidermal growth factor receptor; PI3K: phosphatidylinositol-3-kinase.

Automatic matches of the figure's words to Homo sapiens gene names (unchecked): ERBB3, PIK3CB, PIK3R4, PIK3R3, PIK3R6, PIK3R5, AKT1, AKT3, PIK3CA, AKT2, PIK3CD, PIK3CG
